Pro-inflammatory signaling pathways of TLR4
TLR4 and CD14 trafficking and its influence on LPS-induced pro-inflammatory signaling. Anna Ciesielska, et al. Cell Mol Life Sci. 2021;78(4):1233-1261. PMC7904555, F1

Pro-inflammatory signaling pathways of TLR4. TLR4 activates the MyD88-signaling pathway at the plasma membrane and after a CD14-dependent endocytosis initiates the TRIF-dependent cascade. Via activated NF-κB TLR4 also contributes to the activation of the cytosolic NLRP3 inflammasome. See text for details

Possible Homo sapiens genes, matched automatically to the figure's text: TLR4, LBP, CD14, TRAF6, TRAF3, IL1B, IRF7, IRF3, NLRP3, TIRAP, MYD88
